Metabolic pathway of betalains in plant cells
In planta complementation of the betalain biosynthetic pathway with a bacterial dioxygenase. María Alejandra Guerrero-Rubio, et al. PLoS One. 2025;20(6). PMC12186922, F1

Enzymatic and spontaneous reactions are performed in the cytosol to produce yellow betaxanthins and violet betacyanins that are transported to the vacuole for storage. In grey, represents the production of muscaflavin due to the additional 2,3-L-DOPA-extradiol-dioxygenase activity performed by G. diazotrophicus DODA
